Target: TNC
Organism: Homo sapiens
Identifier: P24821
Protein name: Tenascin

Regulation collected from pathway and interaction resources:
- EGFR (Epidermal growth factor receptor) acts on TNC [HPRD, PhosphoPoint; PMID 11470832]
- VCAN (Versican core protein) acts on TNC [Cellinker; PMID 16045811]
- Signalling regulators without a cited paper, each activates TNC: BMP1, PRRX1, SMAD3, TGFB1 [Wang]
- ETS1 (Protein C-ets-1) induces transcription of TNC [DoRothEA-A, ExTRI, GOA, NTNU.Curated, RegNetwork, SIGNOR, TRED, TRRUST, DoRothEA confidence A; PMID 10618716, 14734780, 15001984, 16245312]
- SP1 (Transcription factor Sp1) induces transcription of TNC [ExTRI, NTNU.Curated, SIGNOR, TRRUST, DoRothEA confidence D; PMID 10618716, 15001984, 16245312]
- ETS2 (Protein C-ets-2) induces transcription of TNC [ExTRI, GEREDB, NTNU.Curated, TRRUST, DoRothEA confidence D; PMID 10618716, 16245312]
- FLI1 (Friend leukemia integration 1 transcription factor) induces transcription of TNC [ExTRI, NTNU.Curated, RegNetwork, TRED, DoRothEA confidence D; PMID 10618716, 16245312]
- FOSB+JUN complex induces transcription of TNC [ExTRI, NTNU.Curated, TRRUST; PMID 21996678, 9154819]
- FOSB+JUNB complex induces transcription of TNC [ExTRI, NTNU.Curated, TRRUST; PMID 21996678, 9154819]
- FOSB+JUND complex induces transcription of TNC [ExTRI, NTNU.Curated, TRRUST; PMID 21996678, 9154819]
- FOSL1+JUN complex induces transcription of TNC [ExTRI, NTNU.Curated, TRRUST; PMID 21996678, 9154819]
- FOSL1+JUNB complex induces transcription of TNC [ExTRI, NTNU.Curated, TRRUST; PMID 21996678, 9154819]
- FOSL1+JUND complex induces transcription of TNC [ExTRI, NTNU.Curated, TRRUST; PMID 21996678, 9154819]
- FOSL2+JUN complex induces transcription of TNC [ExTRI, NTNU.Curated, TRRUST; PMID 21996678, 9154819]
- FOSL2+JUNB complex induces transcription of TNC [ExTRI, NTNU.Curated, TRRUST; PMID 21996678, 9154819]
- FOSL2+JUND complex induces transcription of TNC [ExTRI, NTNU.Curated, TRRUST; PMID 21996678, 9154819]
- FOS+JUN complex induces transcription of TNC [ExTRI, NTNU.Curated, TRRUST; PMID 21996678, 9154819]
- FOS+JUNB complex induces transcription of TNC [ExTRI, NTNU.Curated, TRRUST; PMID 21996678, 9154819]
- FOS+JUND complex induces transcription of TNC [ExTRI, NTNU.Curated, TRRUST; PMID 21996678, 9154819]
- JUN complex induces transcription of TNC [ExTRI, NTNU.Curated, TRRUST; PMID 21996678, 9154819]
- JUNB complex induces transcription of TNC [ExTRI, NTNU.Curated, TRRUST; PMID 21996678, 9154819]
- JUNB+JUND complex induces transcription of TNC [ExTRI, NTNU.Curated, TRRUST; PMID 21996678, 9154819]
- JUND complex induces transcription of TNC [ExTRI, NTNU.Curated, TRRUST; PMID 21996678, 9154819]
- JUN+JUNB complex induces transcription of TNC [ExTRI, NTNU.Curated, TRRUST; PMID 21996678, 9154819]
- JUN+JUND complex induces transcription of TNC [ExTRI, NTNU.Curated, TRRUST; PMID 21996678, 9154819]
- NFKB1 complex induces transcription of TNC [ExTRI, NTNU.Curated, TRRUST; PMID 20723226, 9154819]
- NFKB1+NFKB2 complex induces transcription of TNC [ExTRI, NTNU.Curated, TRRUST; PMID 20723226, 9154819]
- NFKB1+REL complex induces transcription of TNC [ExTRI, NTNU.Curated, TRRUST; PMID 20723226, 9154819]
- NFKB1+RELA complex induces transcription of TNC [ExTRI, NTNU.Curated, TRRUST; PMID 20723226, 9154819]
- NFKB1+RELB complex induces transcription of TNC [ExTRI, NTNU.Curated, TRRUST; PMID 20723226, 9154819]
- NFKB2 complex induces transcription of TNC [ExTRI, NTNU.Curated, TRRUST; PMID 20723226, 9154819]
- NFKB2+REL complex induces transcription of TNC [ExTRI, NTNU.Curated, TRRUST; PMID 20723226, 9154819]
- NFKB2+RELA complex induces transcription of TNC [ExTRI, NTNU.Curated, TRRUST; PMID 20723226, 9154819]
- NFKB2+RELB complex induces transcription of TNC [ExTRI, NTNU.Curated, TRRUST; PMID 20723226, 9154819]
- PRRX1 (Paired mesoderm homeobox protein 1) induces transcription of TNC [ExTRI, NTNU.Curated; PMID 11463719, 12741393]
- REL complex induces transcription of TNC [ExTRI, NTNU.Curated, TRRUST; PMID 20723226, 9154819]
- RELA complex induces transcription of TNC [ExTRI, NTNU.Curated, TRRUST; PMID 20723226, 9154819]
- RELA (Transcription factor p65) induces transcription of TNC [ExTRI, NTNU.Curated, ReMap, TRRUST, DoRothEA confidence A; PMID 20723226, 9154819]
- RELA+RELB complex induces transcription of TNC [ExTRI, NTNU.Curated, TRRUST; PMID 20723226, 9154819]
- RELB complex induces transcription of TNC [ExTRI, NTNU.Curated, TRRUST; PMID 20723226, 9154819]
- REL+RELA complex induces transcription of TNC [ExTRI, NTNU.Curated, TRRUST; PMID 20723226, 9154819]
- REL+RELB complex induces transcription of TNC [ExTRI, NTNU.Curated, TRRUST; PMID 20723226, 9154819]
- ATF4 (Cyclic AMP-dependent transcription factor ATF-4) induces transcription of TNC [ExTRI, NTNU.Curated; PMID 22507839]
- ESR1 (Estrogen receptor) regulates transcription of TNC [HTRIdb; PMID 18414489]
- ESR2 (Estrogen receptor beta) induces transcription of TNC [HTRI, HTRIdb, DoRothEA confidence D; PMID 20034404]
- EWSR1 (RNA-binding protein EWS) induces transcription of TNC [ExTRI, NTNU.Curated; PMID 12557222]
- FOSB (Protein FosB) induces transcription of TNC [ExTRI, NTNU.Curated; PMID 21996678]
- GABPA (GA-binding protein alpha chain) induces transcription of TNC [ExTRI, NTNU.Curated; PMID 10618716]
- GATA6 (Transcription factor GATA-6) represses transcription of TNC [ExTRI, NTNU.Curated; PMID 18177748]
- HOXA5 (Homeobox protein Hox-A5) induces transcription of TNC [ExTRI, NTNU.Curated; PMID 1372434]
- JUN (Transcription factor Jun) induces transcription of TNC [ExTRI, RegNetwork, TRED, TRRUST, DoRothEA confidence A; PMID 9154819]
- NFKB1 (Nuclear factor NF-kappa-B p105 subunit) induces transcription of TNC [RegNetwork, TRED, TRRUST, DoRothEA confidence A; PMID 20723226]
- OTX2 (Homeobox protein OTX2) represses transcription of TNC [ExTRI, NTNU.Curated; PMID 9174161]
- PRRX2 (Paired mesoderm homeobox protein 2) induces transcription of TNC [ExTRI, NTNU.Curated; PMID 11244566]
- RBPJ (Recombining binding protein suppressor of hairless) induces transcription of TNC [ExTRI, NTNU.Curated; PMID 19147558]
- SMAD3 (SMAD family member 3) induces transcription of TNC [ExTRI, NTNU.Curated, ReMap, RegNetwork, TFactS, TRED, TRRUST, DoRothEA confidence A; PMID 15001984]
- SMAD4 (SMAD family member 4) induces transcription of TNC [ExTRI, GEREDB, NTNU.Curated, RegNetwork, TFactS, TRED, TRRUST, DoRothEA confidence A; PMID 15001984]
- SOX4 (Transcription factor SOX-4) induces transcription of TNC [ExTRI, NTNU.Curated; PMID 19147588]
- SRF (Serum response factor) induces transcription of TNC [ExTRI, NTNU.Curated; PMID 21705668]
- hsa-miR-191 targets the mRNA of TNC [miRTarBase; PMID 23505378]
- hsa-miR-335 targets the mRNA of TNC [miRTarBase; PMID 18185580]
- Small molecules without a cited paper, each acts on TNC: 60750 [CancerDrugsDB]

Intercellular roles and location: adhesion, ecm, extracellular, intracellular, ligand, matrix adhesion, secreted
NetPath pathways: Notch